Reaction catalysed:
- acetyl phosphate + sulfite + H(+) = sulfoacetaldehyde + phosphate
Rhea reactions: acetyl phosphate + sulfite + H(+) = sulfoacetaldehyde + phosphate (RHEA:24204)
Cofactors recorded on its proteins: Mg(2+) (6), thiamine diphosphate (6)
Pathways recorded on its proteins:
- Organosulfur degradation; taurine degradation via aerobic pathway; acetyl phosphate and sulfite from taurine (5)

Swiss-Prot proteins (6 in 6 organisms):
- Alcaligenes xylosoxydans xylosoxydans (Achromobacter xylosoxidans): xsc (Q84H41)
- Castellaniella defragrans (Alcaligenes defragrans): xsc (Q84H44)
- Desulfonispora thiosulfatigenes: xsc (Q93PS3)
- Rhizobium meliloti (strain 1021) (Ensifer meliloti) (Sinorhizobium meliloti): xsc (Q92UW6)
- Rhodobacter capsulatus (strain ATCC BAA-309 / NBRC 16581 / SB1003): xsc (D5AKX8)
- Roseovarius nubinhibens (strain ATCC BAA-591 / DSM 15170 / ISM): xsc (A3SR25)

This is EC 2.3.3.15, sulfoacetaldehyde acetyltransferase.
Class: Transferases (EC 2.-.-.-) > Acyltransferases (EC 2.3.-.-) > Acyl groups converted into alkyl groups on transfer (EC 2.3.3.-)
Comments:
- The reaction occurs in the reverse direction to that shown above.
